Acvr2a: innate immunity interactions
Curated in InnateDB. Organism: Mus musculus.

Acvr2a interacts with Irf8 (physical association; Acvr2a dna). chromatin immunoprecipitation array, macrophage, ascites, PMID 21731497
Acvr2a interacts with Tal1 (physical association; Acvr2a dna). chromatin immunoprecipitation assay, hematopoietic progenitor cell, hematopoietic cell line, PMID 19346495
BMP2 interacts with Acvr2a (physical association). surface plasmon resonance, PMID 16672363
BMP3 interacts with Acvr2a (physical association). surface plasmon resonance, PMID 17924656
BMP7 interacts with Acvr2a (physical association). surface plasmon resonance, PMID 16672363
Complex of 3 interactors (physical association). cross-linking study, kidney cell line, PMID 10652306; cross-linking study, PMID 9843440
Complex of 4 interactors (physical association). cross-linking study, PMID 9843440
Complex of 4 interactors (physical association). cross-linking study, kidney cell line, PMID 10652306
Complex of 4 interactors (physical association). x-ray crystallography, PMID 16672363
Gm20498 interacts with Acvr2a (physical association). two hybrid, PMID 16648306; anti tag coimmunoprecipitation, fibroblast, kidney, PMID 16648306; two hybrid, PMID 11451568
Magi2 interacts with Acvr2a (physical association). two hybrid, PMID 16648306; two hybrid, PMID 11451568; affinity chromatography technology, PMID 10681527